WDFY1 (Homo sapiens): relations recorded in Comparative Toxicogenomics Database
Pathway Commons computed the links between genes from records about chemicals. Many just mean that two genes share a chemical or a treatment in the cited papers.

WDFY1 has its expression controlled by NOG [PMID 27188386].
WDFY1 has its state changed by AQP7 [PMID 11972053, 32406909]; AQP9 [PMID 11972053, 19341753, 32406909]; AS3MT [PMID 28537708, 32406909]; CTSL [PMID 23968587, 32406909]; GSTO1 [PMID 16930657, 32406909]; PNP [PMID 12928150, 19248796, 32406909]; SLCO1B1 [PMID 16479312, 32406909].
WDFY1 is affected by 2,2',4,4'-Tetrabromodiphenyl ether [PMID 31675489]; 2,4-dibromophenyl 2,4,6-tribromophenyl ether [PMID 31675489]; 3,3',5,5'-tetrabromobisphenol A [PMID 31675489]; Aflatoxin B2 alpha [PMID 30157460]; Bisphenol B [PMID 34186270]; FR900359 [PMID 37730182]; Resveratrol [PMID 23557933]; acrolein [PMID 32845096]; aflatoxin B1 [PMID 30157460]; arsenite(3-) [PMID 32406909]; benzo[a]pyrene [PMID 27901495]; benzo[e]pyrene [PMID 30157460]; bisphenol A [PMID 25181051, 29275510, 31675489]; cadmium atom [PMID 35301059]; caffeine [PMID 35688186]; cyclosporin A [PMID 25562108]; decabromodiphenyl ether [PMID 31675489]; disodium selenite [PMID 18175754]; dorsomorphin [PMID 27188386]; doxorubicin [PMID 29803840]; ethyl methanesulfonate [PMID 23649840]; formaldehyde [PMID 23649840]; ivermectin [PMID 32959892]; methapyrilene [PMID 30157460]; methyl methanesulfonate [PMID 23649840].
WDFY1 is affected by methylmercury chloride [PMID 28001369]; ozone [PMID 32845096]; phenylmercury acetate [PMID 26272509, 27188386]; protein kinase inhibitor [PMID 28003376]; quercetin [PMID 21632981]; sodium arsenite [PMID 25879800]; sunitinib [PMID 31533062]; trichostatin A [PMID 24935251, 26272509, 27188386]; valproic acid [PMID 19101580, 23179753, 24383497, 24935251, 25979313, 26272509 and 2 more]; vorinostat [PMID 26272509, 27188386].
WDFY1 is in a complex with G3BP1.